EC 1.1.1.402: D-erythritol 1-phosphate dehydrogenase (BRENDA)
Reaction: D-erythritol 1-phosphate + NADP+ = D-erythrulose 1-phosphate + NADPH + H+
Class: Oxidoreductases > Acting on the CH-OH group of donors > With NAD+ or NADP+ as acceptor
Synonyms: D-erythritol 1-phosphate dehydrogenase, D-erythro-tetritol 1-phosphate:NAD 2-oxidoreductase, eryB, erythritol phosphate dehydrogenase
MetaCyc pathways: erythritol degradation I

Sperry, J.F.; Robertson, D.C. Erythritol catabolism by Brucella abortus (1975), J. Bacteriol., 121, 619-630.
Organisms: Brucella abortus, Brucella abortus British 19
Natural substrates and products: D-erythritol 1-phosphate + NAD+ -> D-erythrulose 1-phosphate + NADH + H+ [Brucella abortus, Brucella abortus British 19]
Cofactors: NAD+ (dependent on) [Brucella abortus]
Localisation: membrane [Brucella abortus]
Names used: D-erythritol 1-phosphate dehydrogenase [Brucella abortus]; D-erythro-tetritol 1-phosphate:NAD 2-oxidoreductase [Brucella abortus]

Zhang, H.; Dou, X.; Li, Z.; Zhang, Y.; Zhang, J.; Guo, F.; Wang, Y.; Wang, Z.; Li, T.; Gu, X.; Chen, C. Expression and regulation of the ery operon of Brucella melitensis in human trophoblast cells (2016), Exp. Ther. Med., 12, 2723-2728.
Organisms: Brucella melitensis
Natural substrates and products: D-erythritol 1-phosphate + NADP+ -> D-erythrulose 1-phosphate + NADPH + H+
Cofactors: NADP+
Cloning: expressed in human trophoblast cells
Names used: eryB; erythritol phosphate dehydrogenase

Sangari, F.J.; Agueero, J.; Garcia-Lobo, J.M. The genes for erythritol catabolism are organized as an inducible operon in Brucella abortus (2000), Microbiology, 146, 487-495.
Organisms: Brucella abortus, Brucella abortus 2308
Natural substrates and products: D-erythritol 1-phosphate + NADP+ -> D-erythrulose 1-phosphate + NADPH + H+ [Brucella abortus, Brucella abortus 2308]
Cofactors: NADP+ [Brucella abortus]
Cloning: expressed in Escherichia coli [Brucella abortus]
Names used: eryB [Brucella abortus]; erythritol phosphate dehydrogenase [Brucella abortus]

Geddes, B.A.; Pickering, B.S.; Poysti, N.J.; Collins, H.; Yudistira, H.; Oresnik, I.J. A locus necessary for the transport and catabolism of erythritol in Sinorhizobium meliloti (2010), Microbiology, 156, 2970-2981.
Organisms: Sinorhizobium meliloti, Sinorhizobium meliloti Rm1021
Natural substrates and products: D-erythritol 1-phosphate + NADP+ -> D-erythrulose 1-phosphate + NADPH + H+ [Sinorhizobium meliloti, Sinorhizobium meliloti Rm1021]
Cofactors: NADP+ [Sinorhizobium meliloti]
Names used: eryB [Sinorhizobium meliloti]

Geddes, B.A.; Oresnik, I.J. Genetic characterization of a complex locus necessary for the transport and catabolism of erythritol, adonitol and L-arabitol in Sinorhizobium meliloti (2012), Microbiology, 158, 2180-2191.
Organisms: Sinorhizobium meliloti, Sinorhizobium meliloti Rm1021
Natural substrates and products: D-erythritol 1-phosphate + NADP+ -> D-erythrulose 1-phosphate + NADPH + H+ [Sinorhizobium meliloti, Sinorhizobium meliloti Rm1021]
Substrates and products: adonitol and L-arabitol are no substrates [Sinorhizobium meliloti, Sinorhizobium meliloti Rm1021]
Cofactors: NADP+ [Sinorhizobium meliloti]
Names used: eryB [Sinorhizobium meliloti]